Caption: The role of Notch signaling in ET resistance. The Notch receptor is activated by binding to a ligand (JAG/DLL) presented in a neighboring cell. This interaction removes the extracellular portion of Notch from the transmembrane portion, resulting in its endocytosis followed by cleavage events by a disintegrin and metalloprotease (ADAM) and then by γ secretase, which allows the release of the intracellular Notch portion. This intracellular portion translocates to the nucleus, where it binds to DNA-binding protein CSL and recruits transcriptional coactivator Mastermind-like proteins (MALM) and other transcriptional coactivators to initiate transcription of Notch target genes. Notch regulates several cellular processes, and dysregulation of this pathway (e.g., through Notch receptor mutations, overexpression of ligands and/or receptors, and/or overexpression of target genes) contributes to increased cell transformation, proliferation, EMT, BCSCs population, and drug resistance, namely ET resistance. Notch signaling inhibition can be accomplished by using different molecules, such as γ-secretase inhibitors and antibodies anti-Notch ligands, and/or receptors. Co-A: coactivator
Paper: Exploring new pathways in endocrine-resistant breast cancer. Inês Soares de Pinho, et al. Explor Target Antitumor Ther. 2022;3(3):337-361. PMC9400750, F7
Pathway figure: Exploring new pathways in endocrine-resistant breast cancer
